dysf (ZFIN:ZDB-GENE-070501-1)
GO-CAM causal activity model. Organism: Danio rerio.

Annotated activities:
- dysf acts causally upstream of or within muscle organ morphogenesis [PMID 21893049]
- dysf acts causally upstream of or within T-tubule organization [PMID 22421042]
- dysf acts causally upstream of or within plasma membrane repair [PMID 27641898]
Other statements:
- dysf (located in T-tubule) [PMID 22421042]
- dysf (located in sarcolemma) [PMID 22421042]